Tetrahydronaphthalenes
Rattus norvegicus, Comparative Toxicogenomics Database, MeSH D013764

Tetrahydronaphthalenes results in decreased activity of protein:
- Trpv1 (PMID 18406014)

Interactions in context:
- Tetrahydronaphthalenes inhibits the reaction [Metribolone binds to AR protein] (PMID 3695475)
